Target: RANGRF
Organism: Homo sapiens
Identifier: Q9HD47
Protein name: Ran guanine nucleotide release factor

Regulation collected from pathway and interaction resources:
1. Binding partners, no direction known: RAN [HINT, HPRD, Lit-BM-17; PMID 10811801, 11290418, 33961781, 35271311]

Intercellular roles and location: intracellular, plasma membrane